Proposed mechanisms of action of nutraceuticals in the restoration of neurogenesis by modulating the GR/SGK1 signaling pathway
The Emerging Role of SGK1 (Serum- and Glucocorticoid-Regulated Kinase 1) in Major Depressive Disorder: Hypothesis and Mechanisms. Vincenzo Dattilo, et al. Front Genet. 2020;11:826. PMC7419621, F1

Proposed mechanisms of action of nutraceuticals in the restoration of neurogenesis by modulating the GR/SGK1 signaling pathway. In the normal physiological state, the exposure of neuronal cells to basal levels of glucocorticoids activates GR and promotes its translocation into the nucleus, regulating thus neurogenesis (left panel). Prolonged exposure to high concentrations of glucocorticoids increases the expression of FKBP5, which impairs cytosolic GR binding capability and therefore the ultra-short negative feedback loop on GR sensitivity, increasing thus the negative effects of glucocorticoids. Furthermore, high glucocorticoids levels also improve SGK1 activity by increasing the phosphorylation of SGK1 at Ser422 and Thr256, which in turn causes the phosphorylation of GR at Ser203 and Ser211. The hyperphosphorylation of GR stimulates its nuclear translocation (thick arrow) and, by binding unidentified co-repressor factors, down-regulates the BDNF expression that results in impaired neurogenesis and then in depressive-like behaviors (middle panel). Nutraceuticals may counteract the effects of long-term exposure to glucocorticoids by restoring normal GR/SGK1 signaling through similar molecular mechanisms that lead to improved neurogenesis and antidepressant effects (right panel). Inhibitory and enhancing actions are indicated by dashed lines and arrows, respectively. Baicalin (green) is able to counteract the GCs-induced effects by enhancing the BDNF expression, downregulating the expression of SGK1, decreasing the FKBP5 protein levels as well as the phosphorylation rate of both GR and SGK1. Icariin (orange) decreases the SGK1 and FKBP5 protein levels and affects the GR nuclear translocation. Lenourine (violet) stimulates the BDNF expression whereas negatively regulates the SGK1 expression. Gypenosides (brown) reduces the SGK1 protein levels and enhances the BDNF expression. Dipt. Alatus extract (red) normalizes the mRNA levels of SGK1 and stimulates the expression of BDNF. Oleanolic acid (blue) down-regulates the expression of both SGK1 and GR as well as up-regulates the expression of BDNF.

Text mining of the figure suggests these Homo sapiens genes: GC, SGK3
